Kinetic measurements of one enzymatic reaction
Fusarium oxysporum: With incorporation of two atoms of oxygen (EC 1.13.11), FOXB_09004 (F9FRH4). Source: Manganese lipoxygenase of F. oxysporum and the structural basis for biosynthesis of distinct 11-hydroperoxy stereoisomers (PMID 26113537).
  - forward direction; rate law Michaelis-Menten; recombinant; pH 9; concentration(Dihomo-alpha-linolenic acid) 0.0001 M, kcat 0.01117 ± 0.01167 s^-1, concentration(unknown compound) 6e-07 M
Pyricularia oryzae: With incorporation of two atoms of oxygen (EC 1.13.11), MGG_08499 (G4NAP4). Source: Expression and characterization of manganese lipoxygenase of the rice blast fungus reveals prominent sequential lipoxygenation of α-linolenic acid (PMID 26264916).
  - forward direction; cofactor Mn2+; rate law Michaelis-Menten; recombinant; pH 9, 21 °C; concentration(O2) 0.00025 M, kcat 4.4 ± 0.27 s^-1

Reaction: O2 + Dihomo-alpha-linolenic acid <-> Hydroperoxyeicosatrienoic acid (SABIO-RK)